OPC6-3-ketoacyl-CoA (cpd22984) in ModelSEED biochemistry

formula C37H54N7O19P3S, charge -4, mass 1029.0; SMILES CC/C=C\C[C@@H]1C(=O)CC[C@@H]1CCCC(=O)CC(=O)SCCNC(=O)CCNC(=O)[C@H](O)C(C)(C)COP(=O)([O-])OP(=O)([O-])OC[C@H]1O[C@@H](n2cnc3c(N)ncnc32)[C@H](O)[C@@H]1OP(=O)([O-])[O-]; InChIKey ADGIRVMSHGGGHU-AZVXSVFWSA-J

Synonyms: 3-oxo-2-(cis-2'-pentenyl)-cyclopentane-1-(3-oxohexanoyl)-CoA

MetaCyc CPD-11524

Formed in:
- NAD + OPC6-3-hydroxyacyl-CoA <=> NADH + H+ + OPC6-3-ketoacyl-CoA (rxn21065, EC 1.1.1.35)
- OPC6-3-ketoacyl-CoA [inside] <=> OPC6-3-ketoacyl-CoA [outside] (rxn32741)
Consumed in:
- CoA + OPC6-3-ketoacyl-CoA <=> Acetyl-CoA + OPC4-CoA (rxn21063, EC 2.3.1.16)